mmu-miR-412-5p
Mus musculus, miRTarBase

Content: experimentally tested microRNA to target interactions; genes are those of the organism named

Weak evidence from HITS-CLIP, PMID 21258322 (1):
- Ermardl2 (ER membrane associated RNA degradation like 2)

Weak evidence from HITS-CLIP, PMID 23142080 (1):
- Larp1 (La ribonucleoprotein 1, translational regulator)
